Reaction: UDP-3-O-[(3R)-3-hydroxymyristoyl]-N-acetylglucosamine amidohydrolase
KEGG reaction R04587

[Equation]
UDP-3-O-(3-hydroxytetradecanoyl)-N-acetylglucosamine + H2O <=> UDP-3-O-(3-hydroxytetradecanoyl)-D-glucosamine + Acetate

[Compounds]
* H2O (C00001, H2O)
* Acetate (C00033, C2H4O2)
* UDP-3-O-(3-hydroxytetradecanoyl)-N-acetylglucosamine (C04738, C31H53N3O19P2)
* UDP-3-O-(3-hydroxytetradecanoyl)-D-glucosamine (C06022, C29H51N3O18P2)

[Substrate-product pairs]
* UDP-3-O-(3-hydroxytetradecanoyl)-N-acetylglucosamine / UDP-3-O-(3-hydroxytetradecanoyl)-D-glucosamine (RC00166)
* Acetate / UDP-3-O-(3-hydroxytetradecanoyl)-N-acetylglucosamine (RC00300)

[Pathways]
* Lipopolysaccharide biosynthesis (map00540)
* Metabolic pathways (map01100)

[Modules]
* KDO2-lipid A biosynthesis, Raetz pathway, LpxL-LpxM type (M00060)

[Enzymes]
* UDP-3-O-acyl-N-acetylglucosamine deacetylase (EC 3.5.1.108)

[Orthologs]
* UDP-3-O-[3-hydroxymyristoyl] N-acetylglucosamine deacetylase (lpxC, K02535): Arabidopsis LpxC1, LpxC3, LpxC4, LpxC5; E. coli lpxC
* UDP-3-O-[3-hydroxymyristoyl] N-acetylglucosamine deacetylase / 3-hydroxyacyl-[acyl-carrier-protein] dehydratase (lpxC-fabZ, K16363)

[Cross-references]
* RHEA: 25212
